Caption: Pathway maps for the alanine, aspartate and glutamate metabolism (a), starch and sucrose metabolism (b), amino sugar and nucleotide sugar metabolism (c), and galactose metabolism (d), adapted from the respective pathways in the KEGG database. Pathways maps are limited to reactions involving putatively annotated compound names associated with significantly increasing (green ⦁) or decreasing (red ⦁) m/z peaks in response to the short-day conditions. The positive or negative fold change of the most stable detected m/z ion form is displayed for each putative compound name. Compounds that were not detected, but which are known to be involved in these reaction pathways, are also included (⚬). Solid black lines represent interactions between pathway components. Dashed lines are included when a particular metabolite is also included in another KEGG pathway.
Paper: Metabolomics reveals an involvement of pantothenate for male production responding to the short-day stimulus in the water flea, Daphnia pulex. Kenji Toyota, et al. Sci Rep. 2016;6:25125. PMC4844948, Figure 3
Pathway figure: Pathway maps for the alanine, aspartate and glutamate metabolism (a), starch and sucrose metabolism (b), amino sugar and nucleotide sugar metabolism (c), and galactose metabolism (d), adapted from the respective pathways in the KEGG database
